STX18 (Homo sapiens): relations recorded in Comparative Toxicogenomics Database

STX18 is affected by 2,3,7,8-tetrachlorodibenzodioxine [PMID 20106945, 21215274, 21632981]; Bisphenol B [PMID 34186270]; FR900359 [PMID 37730182]; N(alpha)-methyl-L-tryptophan [PMID 31054353]; Resveratrol [PMID 23557933]; benzo[a]pyrene diol epoxide I [PMID 19150397]; bisphenol A [PMID 31601247]; fulvestrant [PMID 31601247]; hydrogen peroxide [PMID 20044591]; iron dichloride [PMID 35984750]; ivermectin [PMID 32959892]; methyl methanesulfonate [PMID 23649840]; perfluorooctane-1-sulfonic acid [PMID 25812627]; perfluorooctanoic acid [PMID 25812627]; tamoxifen [PMID 15590111]; valproic acid [PMID 23179753].